PGK1 (SGD:S000000605)
Organism: Saccharomyces cerevisiae S288C
Type: Gene Ontology causal activity model

Annotated activities:
- PGK1 acts in gluconeogenesis [mutant phenotype: PMID 400791]
- PGK1 acts in glycolytic process [mutant phenotype: PMID 400791]
- PGK1 has phosphoglycerate kinase activity [direct assay: PMID 6254992]
Other statements:
- PGK1 (located in cytoplasm) [direct assay: PMID 27385335]
- PGK1 (located in mitochondrion) [high throughput direct assay: PMID 16823961]
- PGK1 (located in plasma membrane) [high throughput direct assay: PMID 16622836]